MNXR194368: reaction in the MetaNetX namespace

Reaction: ethanol (MNXM1108092) + benzoyl-CoA (MNXM1363941) = benzyl acetate (MNXM3217) + CoA (MNXM727276)
Mass and charge balanced.
Compounds:
- ethanol (MNXM1108092; chebi:16236), C2H6O, charge 0, SMILES CCO
- benzoyl-CoA (MNXM1363941; chebi:57369), C28H36N7O17P3S, charge -4, SMILES CC(C)(COP(=O)([O-])OP(=O)([O-])OC[C@H]1O[C@@H](N2C=NC3=C2N=CN=C3N)[C@H](O)[C@@H]1OP(=O)([O-])[O-])[C@@H](O)C(=O)NCCC(=O)NCCSC(=O)C1=CC=CC=C1
- benzyl acetate (MNXM3217; chebi:52051), C9H10O2, charge 0, SMILES CC(=O)OCC1=CC=CC=C1
- CoA (MNXM727276; chebi:57287), C21H32N7O16P3S, charge -4, SMILES CC(C)(COP(=O)([O-])OP(=O)([O-])OC[C@H]1O[C@@H](N2C=NC3=C2N=CN=C3N)[C@H](O)[C@@H]1OP(=O)([O-])[O-])[C@@H](O)C(=O)NCCC(=O)NCCS

The same reaction in each source database:
- Rhea 65124: ethanol + benzoyl-CoA = benzyl acetate + CoA
